COA1 (Homo sapiens): relations recorded in Comparative Toxicogenomics Database
Pathway Commons computed the links between genes from records about chemicals. Many just mean that two genes share a chemical or a treatment in the cited papers.

COA1 has its expression controlled by NOG [PMID 27188386].
COA1 has its state changed by AQP7 [PMID 11972053, 32406909]; AQP9 [PMID 11972053, 19341753, 32406909]; AS3MT [PMID 28537708, 32406909]; CTSL [PMID 23968587, 32406909]; GSTO1 [PMID 16930657, 32406909]; PNP [PMID 12928150, 19248796, 32406909]; SLCO1B1 [PMID 16479312, 32406909].
COA1 is affected by 5-aza-2'-deoxycytidine [PMID 23300844]; Arsenic [PMID 25304211]; Primycin [PMID 28916286]; Zinc deficiency [PMID 18593933]; afimoxifene [PMID 21233418]; arsenite(3-) [PMID 32406909]; benzo[a]pyrene [PMID 27901495]; bicalutamide [PMID 16631469]; bisphenol A [PMID 29275510, 31601247, 33670352]; carbamazepine [PMID 25979313]; cisplatin [PMID 23300844]; cobalt dichloride [PMID 19376846]; coumestrol [PMID 19167446]; dorsomorphin [PMID 27188386]; estrogen [PMID 21233418]; formaldehyde [PMID 20655997, 23649840]; hexamethylene diisocyanate [PMID 25445006]; irinotecan [PMID 18927307]; mercury dibromide [PMID 27188386]; nickel atom [PMID 24768652, 25583101]; p-chloromercuribenzoic acid [PMID 27188386]; panobinostat [PMID 27188386]; phenylmercury acetate [PMID 27188386]; uranium atom [PMID 15672453]; valproic acid [PMID 23179753, 26272509, 27188386, 28001369].
COA1 is affected by vorinostat [PMID 27188386].
COA1 is in a complex with G3BP1.